5,6-dimethylbenzimidazole biosynthesis II (anaerobic) (MetaCyc pathway; reactions matched in BKMS-react)

- 5-hydroxybenzimidazole synthase (EC 4.1.99.23): Aminoimidazole ribotide + S-Adenosyl-L-methionine + Reduced acceptor <=> 5-Hydroxybenzimidazole + 5'-Deoxyadenosine + L-Methionine + Formate + Ammonia + Orthophosphate + Acceptor
   note: natural substrates, generic
   ids: MetaCyc RXN-17122
-  (EC 2.1.1);  (EC 2.1.1.M9): S-Adenosyl-L-methionine + 5-Hydroxybenzimidazole <=> S-Adenosyl-L-homocysteine + 5-Methoxybenzimidazole
   note: natural substrates
   ids: MetaCyc RXN-17123
-  (EC 2.1.1.M10): S-adenosyl-L-methionine + 5-methoxybenzimidazole = 5-methoxy-6-methylbenzimidazole + S-adenosyl-L-homocysteine + H+
   note: natural substrates
   ids: MetaCyc RXN-17124
- no enzyme assigned: 5-Methoxy-6-methylbenzimidazole <=> Dimethylbenzimidazole
   note: This transformation is described as the reaction catalyzed by the bzaE enzyme of |FRAME: TAX-1736|. Full details about the reaction, which is not balanced, were not provided |CITS: [26246619]|.  It should be noted that a biochemical transformation of this type usually requires more than one enzyme. For example, it may be composed of a hydroxylation accompanied by the release of methanol and CO2 (see for example |FRAME: EC-3.1.1.82|) followed by methylation.; natural substrates
   ids: MetaCyc RXN-17125
Gene names in square brackets are Swiss-Prot proteins with that EC number.